phospholipid desaturation (MetaCyc pathway; reactions matched in BKMS-react)

1. 1-oleoyl-2-palmitoyl-phosphatidylglycerol + dioxygen + reduced ferredoxin [iron-sulfur] cluster + H+ = 1-oleoyl-2-(3E)-hexadecenoyl-phosphatidylglycerol + H2O + oxidized ferredoxin [iron-sulfur] cluster
   enzyme: palmitoyl-[glycerolipid] 3-(E)-desaturase (EC 1.14.19.43) [Arabidopsis thaliana FAD4]
   note: natural substrates, generic, protein
   ids: MetaCyc RXN-1725
2. 1-oleoyl-2-palmitoyl-phosphatidylglycerol + dioxygen + reduced ferredoxin [iron-sulfur] cluster + H+ = 1-linoleoyl-2-palmitoyl-phosphatidylglycerol + H2O + oxidized ferredoxin [iron-sulfur] cluster
   enzyme: acyl-lipid (n+3)-(Z)-desaturase (ferredoxin) (EC 1.14.19.23) [Arabidopsis thaliana FAD6]
   note: natural substrates, generic, protein
   ids: MetaCyc RXN-8316
3. 1-oleoyl-2-(3E)-hexadecenoyl-phosphatidylglycerol + dioxygen + reduced ferredoxin [iron-sulfur] cluster + H+ = 1-linoleoyl-2-(3E)-hexadecenoyl-phosphatidylglycerol + H2O + oxidized ferredoxin [iron-sulfur] cluster
   enzyme: acyl-lipid (n+3)-(Z)-desaturase (ferredoxin) (EC 1.14.19.23) [Arabidopsis thaliana FAD6]
   note: natural substrates, generic, protein
   ids: MetaCyc RXN-1726
4. 1-linoleoyl-2-(3E)-hexadecenoyl-phosphatidylglycerol + dioxygen + reduced ferredoxin [iron-sulfur] cluster + H+ = 1-alpha-linolenoyl-2-(3E)-hexadecenoyl-phosphatidylglycerol + H2O + oxidized ferredoxin [iron-sulfur] cluster
   enzyme: sn-2 acyl-lipid omega-3 desaturase (ferredoxin) (EC 1.14.19.35) [Arabidopsis thaliana FAD7, FAD8]
   note: natural substrates, generic, protein
   ids: MetaCyc RXN-1727
5. 1-linoleoyl-2-palmitoyl-phosphatidylglycerol + dioxygen + reduced ferredoxin [iron-sulfur] cluster + H+ = 1-alpha-linolenoyl-2-palmitoyl-phosphatidylglycerol + H2O + oxidized ferredoxin [iron-sulfur] cluster
   enzyme: sn-2 acyl-lipid omega-3 desaturase (ferredoxin) (EC 1.14.19.35) [Arabidopsis thaliana FAD7, FAD8]
   note: natural substrates, generic, protein
   ids: MetaCyc RXN-8317
6. 1-linoleoyl-2-palmitoyl-phosphatidylglycerol + dioxygen + reduced ferredoxin [iron-sulfur] cluster + H+ = 1-linoleoyl-2-(3E)-hexadecenoyl-phosphatidylglycerol + H2O + oxidized ferredoxin [iron-sulfur] cluster
   enzyme: palmitoyl-[glycerolipid] 3-(E)-desaturase (EC 1.14.19.43) [Arabidopsis thaliana FAD4]
   note: natural substrates, generic, protein
   ids: MetaCyc RXN-8318
7. 1-alpha-linolenoyl-2-palmitoyl-phosphatidylglycerol + dioxygen + reduced ferredoxin [iron-sulfur] cluster + H+ = 1-alpha-linolenoyl-2-(3E)-hexadecenoyl-phosphatidylglycerol + H2O + oxidized ferredoxin [iron-sulfur] cluster
   enzyme: palmitoyl-[glycerolipid] 3-(E)-desaturase (EC 1.14.19.43) [Arabidopsis thaliana FAD4]
   note: natural substrates, generic, protein
   ids: MetaCyc RXN-8319
8. 1-oleoyl-2-oleoyl-phosphatidylcholine + dioxygen + ferrocytochrome b5 + H+ = 1-linoleoyl-2-oleoyl-phosphatidylcholine + H2O + ferricytochrome b5
   enzyme: acyl-lipid omega-6 desaturase (cytochrome b5) (EC 1.14.19.22) [Arabidopsis thaliana FAD2]
   note: natural substrates, protein
   ids: MetaCyc RXN-8320
9. 1-linoleoyl-2-oleoyl-phosphatidylcholine + dioxygen + ferrocytochrome b5 + H+ = 1-alpha-linolenoyl-2-oleoyl-phosphatidylcholine + H2O + ferricytochrome b5
   enzyme: acyl-lipid omega-3 desaturase (cytochrome b5) (EC 1.14.19.25) [Arabidopsis thaliana FAD3]
   note: natural substrates, protein
   ids: MetaCyc RXN-8321
10. 1-oleoyl-2-linoleoyl-phosphatidylcholine + dioxygen + ferrocytochrome b5 + H+ = 1-linoleoyl-2-linoleoyl-phosphatidylcholine + H2O + ferricytochrome b5
   enzyme: acyl-lipid omega-6 desaturase (cytochrome b5) (EC 1.14.19.22) [Arabidopsis thaliana FAD2]
   note: natural substrates, protein
   ids: MetaCyc RXN-8322
11. 1-linoleoyl-2-linoleoyl-phosphatidylcholine + dioxygen + ferrocytochrome b5 + H+ = 1-alpha-linolenoyl-2-linoleoyl-phosphatidylcholine + H2O + ferricytochrome b5
   enzyme: acyl-lipid omega-3 desaturase (cytochrome b5) (EC 1.14.19.25) [Arabidopsis thaliana FAD3]
   note: natural substrates, protein
   ids: MetaCyc RXN-8323
12. 1-oleoyl-2-alpha-linolenoyl-phosphatidylcholine + dioxygen + ferrocytochrome b5 + H+ = 1-linoleoyl-2-alpha-linolenoyl-phosphatidylcholine + H2O + ferricytochrome b5
   enzyme: acyl-lipid omega-6 desaturase (cytochrome b5) (EC 1.14.19.22) [Arabidopsis thaliana FAD2]
   note: natural substrates, protein
   ids: MetaCyc RXN-8324
13. 1-linoleoyl-2-alpha-linolenoyl-phosphatidylcholine + dioxygen + ferrocytochrome b5 + H+ = 1-alpha-linolenoyl-2-alpha-linolenoyl-phosphatidylcholine + H2O + ferricytochrome b5
   enzyme: acyl-lipid omega-3 desaturase (cytochrome b5) (EC 1.14.19.25) [Arabidopsis thaliana FAD3]
   note: natural substrates, protein
   ids: MetaCyc RXN-8325
14. 1-oleoyl-2-linoleoyl-phosphatidylcholine + dioxygen + ferrocytochrome b5 + H+ = 1-oleoyl-2-alpha-linolenoyl-phosphatidylcholine + H2O + ferricytochrome b5
   enzyme: acyl-lipid omega-3 desaturase (cytochrome b5) (EC 1.14.19.25) [Arabidopsis thaliana FAD3]
   note: natural substrates, protein
   ids: MetaCyc RXN-8326
15. 1-oleoyl-2-oleoyl-phosphatidylcholine + dioxygen + ferrocytochrome b5 + H+ = 1-oleoyl-2-linoleoyl-phosphatidylcholine + H2O + ferricytochrome b5
   enzyme: acyl-lipid omega-6 desaturase (cytochrome b5) (EC 1.14.19.22) [Arabidopsis thaliana FAD2]
   note: natural substrates, protein
   ids: MetaCyc RXN-8327
16. 1-linoleoyl-2-oleoyl-phosphatidylcholine + dioxygen + ferrocytochrome b5 + H+ = 1-linoleoyl-2-linoleoyl-phosphatidylcholine + H2O + ferricytochrome b5
   enzyme: acyl-lipid omega-6 desaturase (cytochrome b5) (EC 1.14.19.22) [Arabidopsis thaliana FAD2]
   note: natural substrates, protein
   ids: MetaCyc RXN-8328
17. 1-linoleoyl-2-linoleoyl-phosphatidylcholine + dioxygen + ferrocytochrome b5 + H+ = 1-linoleoyl-2-alpha-linolenoyl-phosphatidylcholine + H2O + ferricytochrome b5
   enzyme: acyl-lipid omega-3 desaturase (cytochrome b5) (EC 1.14.19.25) [Arabidopsis thaliana FAD3]
   note: natural substrates, protein
   ids: MetaCyc RXN-8329
18. 1-alpha-linolenoyl-2-oleoyl-phosphatidylcholine + dioxygen + ferrocytochrome b5 + H+ = 1-alpha-linolenoyl-2-linoleoyl-phosphatidylcholine + H2O + ferricytochrome b5
   enzyme: acyl-lipid omega-6 desaturase (cytochrome b5) (EC 1.14.19.22) [Arabidopsis thaliana FAD2]
   note: natural substrates, protein
   ids: MetaCyc RXN-8330
19. 1-alpha-linolenoyl-2-linoleoyl-phosphatidylcholine + dioxygen + ferrocytochrome b5 + H+ = 1-alpha-linolenoyl-2-alpha-linolenoyl-phosphatidylcholine + H2O + ferricytochrome b5
   enzyme: acyl-lipid omega-3 desaturase (cytochrome b5) (EC 1.14.19.25) [Arabidopsis thaliana FAD3]
   note: natural substrates, protein
   ids: MetaCyc RXN-8331
20. 1-palmitoyl-2-oleoyl-phosphatidylcholine + dioxygen + ferrocytochrome b5 + H+ = 1-palmitoyl-2-linoleoyl-phosphatidylcholine + H2O + ferricytochrome b5
   enzyme: acyl-lipid omega-6 desaturase (cytochrome b5) (EC 1.14.19.22) [Arabidopsis thaliana FAD2]
   note: natural substrates, protein
   ids: MetaCyc RXN-8360
21. 1-palmitoyl-2-linoleoyl-phosphatidylcholine + dioxygen + ferrocytochrome b5 + H+ = 1-palmitoyl-2-alpha-linolenoyl-phosphatidylcholine + H2O + ferricytochrome b5
   enzyme: acyl-lipid omega-3 desaturase (cytochrome b5) (EC 1.14.19.25) [Arabidopsis thaliana FAD3]
   note: natural substrates, protein
   ids: MetaCyc RXN-8361
Gene names in square brackets are Swiss-Prot proteins with that EC number.